thioredoxin pathway

3 reactions in ModelSEED biochemistry, ordered through shared intermediates.

1. NADPH-thioredoxin reductase (rxn27318): NADP + Red-Thioredoxin <=> NADPH + H+ + Ox-Thioredoxin. EC 1.8.1.9
2. THIOREDOXIN-RXN.c (rxn27319): 2 H+ + 2 e- + Ox-Thioredoxin <=> Red-Thioredoxin
3. unnamed reaction (rxn42568): Donor-H2 + Ox-Thioredoxin <=> Acceptor + Red-Thioredoxin

Classes: Reductant Biosynthesis; Cofactor, Prosthetic Group, Electron Carrier, and Vitamin Biosynthesis